Aluminum Oxide
Sus scrofa, Comparative Toxicogenomics Database, MeSH D000537

Aluminum Oxide results in increased expression of protein:
- ICAM1, SELE, VCAM1 (PMID 18456438)

Aluminum Oxide results in increased expression of mRNA:
- SELE, VCAM1 (PMID 18456438)
